Synthesis of a rationally designed inhibitor of cytochrome P450 8B1, a therapeutic target to treat obesity
A synthesis of a rationally designed inhibitor of cytochrome P450 8B1, a therapeutic target to treat obesity. Eunhee Chung, et al. Steroids. ;178:108952-108952. PMC8943709, F1

The enzymatic activity of cytochrome P450 8B1 involves the C12α-hydroxylation of its steroid-based substrate, 7α-hydroxy-cholest-4-en-3-one (1) to yield 7α-,12α-dihydroxy-cholest-4-en-3-one (2). This pathway ultimately forms cholic acid (3). Blocking the activity of P450 8B1 should lead to a decrease in cholic acid (3) and an increase in chenodeoxycholic acid (5).
